FBXL14 (Homo sapiens): relations recorded in Comparative Toxicogenomics Database
This database curates links between chemicals and genes. Its gene-to-gene pairs are inferred by rule, often only because both genes are linked to the same chemical, so the cited papers may not show a direct effect.

FBXL14 has its expression controlled by INS [PMID 28628672]; NOG [PMID 27188386].
FBXL14 is affected by 2-palmitoylglycerol [PMID 37199045]; 3-isobutyl-1-methyl-7H-xanthine [PMID 28628672]; CGP 52608 [PMID 28238834]; Zinc deficiency [PMID 18593933]; acrylamide [PMID 32763439]; aflatoxin B1 [PMID 22100608, 30157460]; all-trans-retinoic acid [PMID 33167477]; benzo[a]pyrene [PMID 27901495]; bisphenol A [PMID 28628672]; cisplatin [PMID 27392435]; dexamethasone [PMID 28628672]; diazinon [PMID 22964155]; dorsomorphin [PMID 27188386]; entinostat [PMID 26272509, 27188386]; indometacin [PMID 28628672]; iron dichloride [PMID 35984750]; methylisothiazolinone [PMID 31629900]; methylmercury chloride [PMID 28001369]; p-chloromercuribenzoic acid [PMID 26272509, 27188386]; phenylmercury acetate [PMID 26272509, 27188386]; rotenone [PMID 29955902]; silicon dioxide [PMID 25351596, 25895662]; sunitinib [PMID 31533062]; trichostatin A [PMID 24935251, 26272509, 27188386]; valproic acid [PMID 23179753, 24383497, 26272509, 27188386, 28001369, 29154799].
FBXL14 is affected by vorinostat [PMID 27188386].
FBXL14 is in a complex with RORA.